Polysaccharides degradation in Streptomyces albus J1074
Subsystem of Salb-GEM, a genome-scale metabolic model of Streptomyces albus J1074. It holds 1 reaction and 1 gene.
The model file names no subsystems; reactions are grouped by the subsystem or pathway that their identifiers have in BiGG, VMH, KEGG or MetaCyc, so a group may be only a fragment of its pathway.

reaction | equation | compartment | EC | gene rule | PMID
Cellulose degradation (extracellular) | Cellulose (chain length 500 glc_D assumed) [extracellular] + 499 H2O [cytoplasm] → 250 Cellobiose [extracellular] | several | - | XNR_2215 | -